MNXR146636: UDP-N-acetyl-D-galactosamine pyrophosphohydrolase (periplasm)

Reaction: UDP-N-acetyl-alpha-D-galactosamine (MNXM1100890) + H2O (WATER) = UMP (MNXM1104823) + N-acetyl-alpha-D-galactosamine 1-phosphate (MNXM1105799) + 2 H(+) (MNXM1)
Mass and charge balanced.
Compounds:
- UDP-N-acetyl-alpha-D-galactosamine (MNXM1100890; chebi:67138), C17H25N3O17P2, charge -2, SMILES CC(=O)N[C@H]1[C@@H](OP(=O)([O-])OP(=O)([O-])OC[C@H]2O[C@@H](N3C=CC(=O)NC3=O)[C@H](O)[C@@H]2O)O[C@H](CO)[C@H](O)[C@@H]1O
- H2O (WATER; mnx:WATER), H2O, charge 0, SMILES [H]O[H]
- UMP (MNXM1104823; chebi:57865), C9H11N2O9P, charge -2, SMILES O=C1C=CN([C@@H]2O[C@H](COP(=O)([O-])[O-])[C@@H](O)[C@H]2O)C(=O)N1
- N-acetyl-alpha-D-galactosamine 1-phosphate (MNXM1105799; chebi:61970), C8H14NO9P, charge -2, SMILES CC(=O)N[C@H]1[C@@H](OP(=O)([O-])[O-])O[C@H](CO)[C@H](O)[C@@H]1O
- H(+) (MNXM1; mnx:PROTON), H, charge 1, SMILES [H+]
EC numbers: 3.6.1.45 (UDP-sugar diphosphatase)

The same reaction in each source database:
- BiGG UACGALPpp (UDP-N-acetyl-D-galactosamine pyrophosphohydrolase (periplasm)): N-Acetyl-D-galactosamine 1-phosphate + 2 H+ + UMP C9H11N2O9P = H2O H2O + UDP-N-acetyl-D-galactosamine
- Rhea 29851: UDP-N-acetyl-alpha-D-galactosamine + H2O = N-acetyl-alpha-D-galactosamine 1-phosphate + UMP + 2 H(+)
- ModelSEED rxn09340 (UDP-N-acetyl-D-galactosamine pyrophosphohydrolase (periplasm); UACGALPpp; UDP-N-acetyl-D-galactosamine pyrophosphohydrolase): H2O + UDP-N-acetyl-D-galactosamine = 2 H+ + UMP + N-Acetyl-D-galactosamine 1-phosphate
